Similar to ATP synthase A chain (Protein 6) (UniProt Q85E89, BMDBP00721)

Organism: Bos taurus
Type: enzyme
General function: Involved in hydrogen ion transmembrane transporter acti

Associated metabolites
Hydrogen